SLC4A7: innate immunity interactions
Curated in InnateDB. Organism: Homo sapiens.

- SLC4A7 interacts with CFTR (physical association). coimmunoprecipitation, epithelial cell, embryonic kidney cell line, PMID 12403779